# Operon: Xylose Transport II (SMP0002229, PW002297)

Organism: Escherichia coli
Category: Protein

## Reactions
1. RNA polymerase sigma 70 (rpoC, rpoB, rpoA, rpoD) => RNA polymerase sigma 70 (rpoC, rpoB, rpoA, rpoD) (the change is not specified)
2. RNA polymerase sigma 70 (rpoC, rpoB, rpoA, rpoD) => Promoter + RNA polymerase sigma 70 (rpoC, rpoB, rpoA, rpoD)
3. D-Xylose + Xylose operon regulatory protein (xylR) => Xylose operon regulatory protein (xylR)

## Proteins
Xylose operon regulatory protein (xylR, P0ACI3); DNA-directed RNA polymerase subunit beta (rpoB, P0A8V2); DNA-directed RNA polymerase subunit beta' (rpoC, P0A8T7); RNA polymerase, sigma 70 (sigma D) factor (rpoD, P00579); DNA-directed RNA polymerase subunit alpha (rpoA, P0A7Z4)

## Metabolites
D-Xylose

## Description
The xylose transport operon is a polycistronic operon consisting of xylfF, xylG, xylH and xylR. This operon is regulated by CRP-cAMP DNA-binding transcriptional dual regulator binding to a -180.5 site to activate transcription. Other methods of activating transcription include the xylR-xylose DNA binding transcriptional activator binding either to -61.5 or -40.5. The methods of repression of the operon are regulated by Fis DNA-binding transcriptional dual regulator which binds either to -82, -75 or 22